Reaction catalysed:
- (2E,6E)-farnesyl diphosphate + H2O = kunzeaol + diphosphate
Rhea reactions: (2E,6E)-farnesyl diphosphate + H2O = kunzeaol + diphosphate (RHEA:36063)
Cofactors recorded on its proteins: Mn(2+) (1), Mg(2+) (1)
Pathways recorded on its proteins:
- Secondary metabolite biosynthesis; terpenoid biosynthesis (1)

Swiss-Prot proteins (1 in 1 organisms):
- Thapsia garganica (Deadly carrot) (Elaeoselinum garganicum): STS2 (K4LMW2)

This is EC 4.2.3.143, kunzeaol synthase.
Class: Lyases (EC 4.-.-.-) > Carbon-oxygen lyases (EC 4.2.-.-) > Acting on phosphates (EC 4.2.3.-)
Comments:
- Isolated from the root of the plant Thapsia garganica.
- The enzyme also produces germacrene D, bicyclogermacrene and traces of other sesquiterpenoids.
- See EC 4.2.3.77 and EC 4.2.3.100.
